Pathway: Aromatic compound metabolism
Organism: Pseudomonas reinekei

Class: Aromatic compound metabolism

Member: 2,3-dihydroxybenzoate 3,4-dioxygenase, gene dhbA, UniProt I6X9J4, EC 1.13.11.14
  2,3-dihydroxybenzoate + O2 => 2-hydroxy-3-(3-oxoprop-1-enyl)but-2-enedioate + H(+) [RHEA:18477] PMID:22609919
  2,3-dihydroxy-p-cumate + O2 = 3-carboxy-2-hydroxy-7-methyl-6-oxo-(2Z,4Z)-octadienoate + H(+) [RHEA:42568] PMID:22609919
  Cofactors: Fe(2+)
  Function: Dioxygenase involved in the degradation of 2,3-dihydroxybenzoate (2,3-DHB) (PubMed:22609919). It catalyzes the ring cleavage of 2,3-DHB, yielding 2-hydroxy-3-carboxymuconic semialdehyde (PubMed:22609919). 2,3-DHB is the preferred substrate, but the enzyme can also use 2,3-dihydroxy-p-cumate at a rate of approximately 30% of that of 2,3-DHB (PubMed:22609919). It shows weak activity with catechol (PubMed:22609919).
  Evidence for the pathway: experimental (PMID:22609919)
